Ligand: Slitrk6
Organism: Rattus norvegicus

Receptors in cell-cell communication lists:
1. Ptprs (Receptor-type tyrosine-protein phosphatase S): listed by ConnectomeDB2025; PMID 29934346